# BRIX1
Organism: Homo sapiens
Identifier: Q8TDN6
Protein name: Ribosome biogenesis protein BRX1 homolog

Regulation collected from pathway and interaction resources:
- Binding partners, no direction known: CD48 [HPRD, SPIKE; PMID 16169070]; CNBP [HINT, SPIKE; PMID 17353931, 33961781, 17145710]; EBNA1BP2 [HINT, HuRI, IntAct; PMID 33961781, 35271311, 37410842, 32296183]; LYAR [HINT, SPIKE; PMID 17353931, 33961781]; SETDB1 [HPRD, SPIKE; PMID 16169070]; UBA2 [HPRD, SPIKE; PMID 16169070]; UNC119 [HPRD, SPIKE; PMID 16169070]

Intercellular roles and location: extracellular, intracellular